Kinetic measurements of one enzymatic reaction
Homo sapiens: non-specific serine/threonine protein kinase (EC 2.7.11.1), CSNK1D (P48730). Source: Casein kinase iδ mutations in familial migraine and advanced sleep phase (PMID 23636092).
  forward direction; tissue blood; rate law Michaelis-Menten; recombinant; pH 7.5, 25 °C; Km(alpha-Casein) 3.65e-05 ± 6.2e-06 M, concentration(alpha-Casein) 1e-06 to 0.0005 M, Vmax 3.305 ± 0.1867 M s^-1 M^-1, concentration(unknown compound) 1e-08 to 2e-08 M, concentration(ATP) 1e-06 to 0.0005 M
  forward direction; tissue blood
  forward direction; tissue blood; rate law Michaelis-Menten; recombinant; pH 7.5, 25 °C; concentration(ATP) 1e-06 to 0.0005 M, Km(ATP) 0.0001806 ± 8.01e-05 M, Vmax 1.195 ± 0.245 M s^-1 M^-1, concentration(alpha-Casein) 1e-06 to 0.0005 M, concentration(unknown compound) 1e-08 to 2e-08 M
Mus musculus: non-specific serine/threonine protein kinase (EC 2.7.11.1), Fam20c (Q5MJS3). Source: The Raine syndrome protein FAM20C is a Golgi kinase that phosphorylates bio-mineralization proteins (PMID 22900076).
  forward direction; cofactor Mn2+

Reaction: ATP + alpha-Casein <-> ADP + phosphorylated alpha-Casein (SABIO-RK)